(R)-pantothenate biosynthesis in Prochlorococcus marinus (strain AS9601)

Class: Cofactor biosynthesis

Sub-pathway: (R)-pantoate from 3-methyl-2-oxobutanoate
Step 1 of 2: 3-methyl-2-oxobutanoate hydroxymethyltransferase, gene panB (A9601_15091), UniProt A2BSN1, EC 2.1.2.11
  (6R)-5,10-methylene-5,6,7,8-tetrahydrofolate + 3-methyl-2-oxobutanoate + H2O = 2-dehydropantoate + (6S)-5,6,7,8-tetrahydrofolate [RHEA:11824]
  Cofactors: Mg(2+)
  Location: Cytoplasm
  Evidence for the pathway: by sequence model

Sub-pathway: (R)-pantothenate from (R)-pantoate and beta-alanine
Step 1 of 1: Bifunctional pantoate ligase/cytidylate kinase, gene panC/cmk (A9601_17991), UniProt A2BTH1, EC 6.3.2.1, 2.7.4.25
  (R)-pantoate + beta-alanine + ATP = (R)-pantothenate + AMP + diphosphate + H(+) [RHEA:10912]
  CMP + ATP = CDP + ADP [RHEA:11600]
  dCMP + ATP = dCDP + ADP [RHEA:25094]
  Location: Cytoplasm
  Function: Catalyzes the condensation of pantoate with beta-alanine in an ATP-dependent reaction via a pantoyl-adenylate intermediate.
  Function: Catalyzes the transfer of a phosphate group from ATP to either CMP or dCMP to form CDP or dCDP and ADP, respectively.
  Evidence for the pathway: by sequence model
